Organism: Gillisella ampelina (strain ATCC BAA-846 / DSM 112012 / S4) (Agrobacterium vitis)

Sub-pathway: phosphatidylethanolamine from CDP-diacylglycerol
Step 2 of 2: Phosphatidylserine decarboxylase proenzyme, gene psd (Avi_1471), UniProt B9JUQ5, EC 4.1.1.65
  a 1,2-diacyl-sn-glycero-3-phospho-L-serine + H(+) = a 1,2-diacyl-sn-glycero-3-phosphoethanolamine + CO2 [RHEA:20828]
  Cofactors: pyruvate
  Location: Cell membrane; Peripheral membrane protein
  Function: Catalyzes the formation of phosphatidylethanolamine (PtdEtn) from phosphatidylserine (PtdSer).
  Evidence for the pathway: by sequence model

Pathway: phosphatidylethanolamine biosynthesis (phospholipid metabolism) in Gillisella ampelina (strain ATCC BAA-846 / DSM 112012 / S4) (Agrobacterium vitis).
